ANTXRL (Homo sapiens): relations recorded in Comparative Toxicogenomics Database

ANTXRL is affected by Aflatoxin B2 alpha [PMID 30157460]; benzo[a]pyrene [PMID 27901495]; valproic acid [PMID 29154799].